# PyrR regulon

Organism: Clostridium bartlettii DSM 16795
Source: RegPrecise 3
Regulator type: RNA regulatory element
Size: 9 genes in 3 operons
Method: comparative genomics reconstruction; positions are relative to the first gene's start codon

Regulated operons:
- pyrR-pyrP. Element: ATATACCTTTAATTG... at -156 (score 24.3). Genes: pyrR (CLOBAR_01469): Uracil phosphoribosyltransferase (EC 2.4.2.9) / Pyrimidine operon regulatory protein PyrR; pyrP (CLOBAR_01468): Uracil permease.
- pyrB-pyrK-pyrD-pyrE. Element: AATAACTTTTAATTT... at -47 (score 33). Genes: pyrB (CLOBAR_00677): Aspartate carbamoyltransferase (EC 2.1.3.2); pyrK (CLOBAR_00676): Dihydroorotate dehydrogenase electron transfer subunit (EC 1.3.3.1); pyrD (CLOBAR_00675): Dihydroorotate dehydrogenase, catalytic subunit (EC 1.3.3.1); pyrE (CLOBAR_00674): Orotate phosphoribosyltransferase (EC 2.4.2.10).
- pyrF-carA-carB. Element: AAGTCTTTTAAAATA... at -141 (score 54.6). Genes: pyrF (CLOBAR_00209): Orotidine 5'-phosphate decarboxylase (EC 4.1.1.23); carA (CLOBAR_00210): Carbamoyl-phosphate synthase small chain (EC 6.3.5.5); carB (CLOBAR_00211): Carbamoyl-phosphate synthase large chain (EC 6.3.5.5).

Biological process: Pyrimidine metabolism
Effector: PyrR
Regulator family: RF00515
Regulog: PyrR - Clostridiaceae
